Organism: Methanobrevibacter smithii ATCC 35061
EC: 4.2.3.153
Specific function: Catalyzes the formation of 4-(hydroxymethyl)-2-furancarboxaldehyde phosphate (4-HFC-P) from two molecules of glyceraldehyde-3-P (GA-3-P).
Domains: 4HFCP_synth (PF04476)

Pathways
Biosynthesis of cofactors (map01240); Methane metabolism (map00680); methanofuran biosynthesis

Gene Ontology
Biological process: methanofuran biosynthetic process
Molecular function: carbon-carbon lyase activity

References
PMID 17563350

Protein: (5-formylfuran-3-yl)methyl phosphate synthase (gene MFNB, UniProt A5UNQ5, HMDBP13238); also called 4-(hydroxymethyl)-2-furancarboxaldehyde-phosphate synthase, 4-HFC-P synthase